Relations of Homo sapiens MANEA-DT in Comparative Toxicogenomics Database, through Pathway Commons

MANEA-DT is affected by N-Nitrosopyrrolidine [PMID 32234424]; S-(1,2-dichlorovinyl)-L-cysteine [PMID 35811015]; benzo[a]pyrene [PMID 32234424]; lipopolysaccharide [PMID 35811015].